CREBZF (CREB/ATF bZIP transcription factor)
Signalling relations curated in SPIKE. Organism: Homo sapiens.

Interacts with: ATF4 (IP) [PMID 16343488]; CREBZF [PMID 16343488]; CREBZF [PMID 16343488]; ZNF512B (Y2H) [PMID 15231748]; HCFC1 (Y2H) [PMID 10871379, 15705566]